Pathway figure: Roles of key processes in cancer stem cell metabolism during metastasis
Paper: Colorectal Cancer Stem Cells in the Progression to Liver Metastasis. Carlos A. Gonzalez-Villarreal, et al. Front Oncol. 2020;10:1511. PMC7468493, F4

Caption: Roles of key processes in cancer stem cell metabolism during metastasis. Energy production occurs through the enhanced ATP production via glycolysis, amino acid metabolism (greater acetyl-CoA production), and OXPHOS (efficient use of nutrients). Furthermore, energy is also induced by hypoxia as HIF-1a and 2a (elevated GLUT1, ALDH, and PDH) both lead to OXPHOS and glycolysis. Additionally, potential damage to cells is reduced by NADPH as FAO activity and the Warburg effect increases, leading glycolytic intermediates to PPP. As hypoxia increases, the pH levels decrease, leading to MMP and ECM remodeling. Meanwhile, HIF-2a induces CD44 variants and the NOTCH signaling pathway, both activities acting in concert with decreased pH levels, thereby leading CSC to migration, invasion, and EMT.
